MetaCyc pathway class: Degradation/Utilization/Assimilation (part 3 of 3)

ModelSEED biochemistry holds 3660 reactions in this class.

Narrower classes: ; β-Alanine Degradation; γ-Resorcylate Degradation; (S)-Malate Degradation; 2,3-Butanediol Degradation; 2-Aminobenzoate Degradation; 2-Chloroacrylate-Degradation; 2-Methylcitrate Cycle; 2-Nitrobenzoate Degradation; 2-Nitrophenol Degradation; 2-Oxobutanoate Degradation; 3 Chlorotoluene Degradation; 3-Chlorobenzoate Degradation; 3-Chlorocatechol Degradation; 4-Aminobutanoate Degradation; 4-Nitrophenol Degradation; 4-Nitrotoluene Degradation; 4-Toluenesulfonate Degradation; Abscisic Acid Degradation; Acetaldehyde Biosynthesis; Acetone Degradation; Acid Resistance; Acrylonitrile Degradation; Adenosine Nucleotide Degradation; Alcohol Degradation; Aldehyde Degradation; Alkaloid Degradation; Alkene Degradation; Allantoin Degradation; Amine and Polyamine Degradation; Amino Acid Degradation; Ammonia Assimilation; Ammonia Oxidation; Anhydromuropeptide Recycling; Aromatic Compound Degradation; Assimilatory Sulfate Reduction; Atrazine Degradation; Autotrophic CO2 Fixation; Benzoate Degradation; Benzoyl-CoA Degradation; Bile Acid Degradation; C1 Compound Utilization and Assimilation; Caffeine Degradation; Camphor Degradation; Carbohydrate Degradation; Carbon Disulfide Degradation; Carbon Tetrachloride Degradation; Carboxylate Degradation; Carnitine Degradation; Carrageenan Degradation; Carveol Degradation; Catechol Degradation; Cellulose Degradation; Chitin Degradation; Chlorinated Compound Degradation; Chloroaromatic Compound Degradation; Chlorobenzene Degradation; Chlorobenzoate Degradation; Chlorocatechol Degradation; Chlorophyll a Degradation; Chlorotoluene Degradation; Cholesterol Degradation; Choline Degradation; CO2 Fixation; Cofactor, Prosthetic Group, Electron Carrier Degradation; Creatinine Degradation; Cyanogenic Glucoside Degradation; Cyclitol Degradation; Cytokinin Degradation; D-Amino Acid Degradation; D-arabinose Degradation; D-Galactarate Degradation; D-Galacturonate Degradation; D-Glucarate Degradation; D-Glucuronate Degradation; Degradation/Utilization/Assimilation-Other; Denitrification; Dichlorotoluene Degradation; Dimethylbenzene Degradation; Dimethylsulfide Degradation; Dimethylsulfoniopropanoate Degradation; Dinitrotoluene Degradation; Dissimilatory Sulfate Reduction; Entner-Duodoroff Pathways; Erythritol Degradation; Ethanol Degradation; Fatty Acid and Lipid Degradation; Fatty Acid Degradation; Fermentation to Acetate; Fermentation to Propanoate; Flavonoid Degradation; Fluorene Degradation; Formaldehyde Assimilation; Formaldehyde Oxidation; Galactose Degradation; Gallate Degradation; Gentisate Degradation; Gibberellin Degradation; Gibberellin Inactivation; Ginsenoside Degradation; Glucosinolate Activation; Glycan Degradation; Glycerol Degradation; Glycine Betaine Degradation; Glycine Degradation; Glycogen Degradation; Glycolate Degradation; Glycosaminoglycan Degradation; glyphosate degradation; Guanosine Nucleotide Degradation; Heme Degradation; Hormone Degradation; Hydrogen Sulfide Biosynthesis; hydroxy-L-proline Degradation; Indole-3-acetate Degradation; Inorganic Nutrient Metabolism; Iron Metabolism; L-alanine Degradation; L-arabinose Degradation; L-arginine Degradation; L-Ascorbate Degradation; L-asparagine Degradation; L-aspartate Biosynthesis; L-aspartate Degradation; L-cysteine Degradation; L-glutamate Biosynthesis; L-glutamate Degradation; L-glutamine Degradation; L-histidine Degradation; L-homocysteine Degradation; L-isoleucine Degradation; L-leucine Degradation; L-lysine Degradation; L-methionine Degradation; L-phenylalanine Degradation; L-proline Degradation; L-rhamnose Degradation; L-serine Degradation; L-threonine Degradation; L-tryptophan Degradation; L-tyrosine Degradation; L-valine Degradation; Lactaldehyde Degradation; Lactose Degradation; Limonene Degradation; Malonate Degradation; Mandelate Degradation; Manganese Oxidation; Melatonin Degradation; methane oxidation to methanol; Methanol Oxidation; Methylamine Degradation; Methylglyoxal Detoxification; Methylphosphonate Degradation; Methylthiopropanoate Degradation; N-acetylglucosamine degradation; N-Acetylneuraminate and N-Acetylmannosamine Degradation; Naphthalene Degradation; Nicotinate Degradation; Nicotine Degradation; Nitrate Reduction; Nitroaromatic Compound Degradation; Nitrobenzene Degradation; Nitrobenzoate Degradation; Nitrogen Compound Metabolism; Nitrogen Containing Glucoside Degradation; Nitrogen Containing Secondary Compound Degradation; Nitrogen fixation; Nitrophenol Degradation; Nitrotoluene Degradation; Nucleoside and Nucleotide Degradation; Other Amino Acid Degradation; Oxalate Degradation; Pectin Degradation; Pentose Phosphate Pathways; Phenol Degradation; Phenolic Compound Degradation; Phenylacetate Degradation; Phenylethylamine Degradation; Phenylpropanoid Derivative Degradation; Phosphorus Compound Metabolism; Phytate Degradation; Phytoalexin Degradation; Plant Hormone Degradation; Polymeric Compound Degradation; Polysaccharide Degradation; Propane Degradation; Propanoate Degradation; Protein Degradation; Proteinogenic Amino Acid Degradation; Protocatechuate Degradation; Purine Nucleotide Degradation; Putrescine Biosynthesis; Putrescine Degradation; Pyrimidine Deoxyribonucleoside Degradation; Pyrimidine Nucleobase Degradation; Pyrimidine Nucleotide Degradation; Pyrimidine Ribonucleoside Degradation; Pyruvate Fermentation to Acetate; pyruvate fermentation to lactate; Pyruvate Fermentation to Propanoate; Quinate Degradation; Reductive TCA Cycles; Rhamnogalacturonan Type I Degradation; Rubber Degradation; S-methyl-5'-thioadenosine Degradation; S-methyl-5-thio-α-D-ribose 1-phosphate degradation; s-Triazine Degredation; Salicylate Degradation; Secondary Metabolite Degradation; Selenium Metabolism; Seleno-Amino Acid Detoxification; Sesquiterpenoid Degradation; Shikimate Degradation; Spermine and Spermidine Degradation; Starch Degradation; Steroid Degradation; Succinate Degradation; Sucrose Degradation; Sugar Acid Degradation; Sugar Alcohol Degradation; Sugar Degradation; Sugar Derivative Degradation; Sulfide Oxidation; Sulfite Oxidation; Sulfoacetaldehyde Degradation; Sulfoaromatic Compound Degradation; Sulfolactate Degradation; Sulfoquinovose Degradation; Sulfur Compound Metabolism; Sulfur Disproportionation; Sulfur Oxidation; Sulfur Reduction; Taurine Degradation; Terpenoid Degradation; Tetrapyrrole Degradation; Tetrathionate Oxidation; Tetrathionate Reduction; Thiocyanate Degradation; Thiosulfate Disproportionation; Thiosulfate Oxidation; Thyroid Hormone Metabolism; Toluene Degradation; Trehalose Degradation; Uracil Degradation; Urate Degradation; Urea Degradation; UTP and CTP Dephosphorylation; Vanillin Degradation; Xylan Degradation; Xyloglucan Degradation; Xylose Degradation

- nitric oxide biosynthesis II (mammals) (4 reactions)
- nitrifier denitrification (7 reactions)
- nitrilotriacetate degradation (3 reactions)
- nitrite reduction (hemoglobin) (3 reactions)
- nitrite-dependent anaerobic methane oxidation (5 reactions)
- nitrobenzene degradation I (3 reactions)
- nitrobenzene degradation II (2 reactions)
- nitroethane degradation (1 reactions)
- nitrogen fixation I (ferredoxin) (1 reactions)
- nitrogen fixation II (flavodoxin) (2 reactions)
- nitroglycerin degradation (9 reactions)
- nopaline degradation (1 reactions)
- noradrenaline and adrenaline degradation (13 reactions)
- nucleoside and nucleotide degradation (archaea) (10 reactions)
- nylon-6 oligomer degradation (7 reactions)
- octane oxidation (7 reactions)
- octopine degradation (1 reactions)
- oleate β-oxidation (3 reactions)
- oleate β-oxidation (isomerase-dependent, yeast) (4 reactions)
- oleate β-oxidation (reductase-dependent, yeast) (3 reactions)
- oleate β-oxidation (thioesterase-dependent, yeast) (2 reactions)
- orcinol degradation (4 reactions)
- orthanilate degradation (8 reactions)
- oxalate degradation I (2 reactions)
- oxalate degradation II (3 reactions)
- oxalate degradation III (5 reactions)
- oxalate degradation IV (1 reactions)
- oxalate degradation V (1 reactions)
- oxalate degradation VI (4 reactions)
- p-cumate degradation (10 reactions)
- p-cumate degradation to 2-hydroxypentadienoate (6 reactions)
- p-cymene degradation (14 reactions)
- p-cymene degradation to p-cumate (4 reactions)
- paraoxon degradation (1 reactions)
- parathion degradation (2 reactions)
- pectin degradation I (5 reactions)
- pectin degradation II (5 reactions)
- pentachlorophenol degradation (14 reactions)
- pentose phosphate pathway (10 reactions)
- pentose phosphate pathway (non-oxidative branch) (6 reactions)
- pentose phosphate pathway (oxidative branch) I (4 reactions)
- pentose phosphate pathway (oxidative branch) II (2 reactions)
- pentose phosphate pathway (partial) (3 reactions)
- phenol degradation I (aerobic) (1 reactions)
- phenol degradation II (anaerobic) (5 reactions)
- phenylacetate degradation I (aerobic) (11 reactions)
- phenylacetate degradation II (anaerobic) (13 reactions)
- phenylethylamine degradation I (3 reactions)
- phenylethylamine degradation II (3 reactions)
- phosphate acquisition (1 reactions)
- phosphatidylcholine resynthesis via glycerophosphocholine (3 reactions)
- phosphatidylglycerol degradation (1 reactions)
- phospholipases (5 reactions)
- phosphonoacetate degradation (1 reactions)
- phthalate degradation (aerobic) (3 reactions)
- phytate degradation I (14 reactions)
- phytate degradation II (8 reactions)
- phytol degradation (4 reactions)
- pinoresinol degradation (7 reactions)
- plant arabinogalactan type II degradation (1 reactions)
- plasmalogen degradation (10 reactions)
- polyethylene terephthalate degradation (2 reactions)
- polyvinyl alcohol degradation (3 reactions)
- porphyran degradation (7 reactions)
- proline betaine degradation (5 reactions)
- propane degradation I (4 reactions)
- propane degradation II (5 reactions)
- propanoyl CoA degradation I (4 reactions)
- propanoyl-CoA degradation II (5 reactions)
- propene degradation (7 reactions)
- protocatechuate degradation I (meta-cleavage pathway) (8 reactions)
- protocatechuate degradation II (ortho-cleavage pathway) (4 reactions)
- protocatechuate degradation III (para-cleavage pathway) (10 reactions)
- pseudouridine degradation (2 reactions)
- pterocarpan phytoalexins modification (maackiain, medicarpin, pisatin, phaseollin) (9 reactions)
- purine deoxyribonucleosides degradation I (7 reactions)
- purine deoxyribonucleosides degradation II (5 reactions)
- purine nucleobases degradation I (anaerobic) (24 reactions)
- purine nucleobases degradation II (anaerobic) (33 reactions)
- purine nucleotides degradation I (plants) (18 reactions)
- purine nucleotides degradation II (aerobic) (11 reactions)
- purine ribonucleosides degradation (6 reactions)
- putrescine biosynthesis I (2 reactions)
- putrescine biosynthesis II (3 reactions)
- putrescine biosynthesis III (1 reactions)
- putrescine biosynthesis IV (4 reactions)
- putrescine degradation I (2 reactions)
- putrescine degradation II (7 reactions)
- putrescine degradation III (4 reactions)
- putrescine degradation IV (3 reactions)
- putrescine degradation V (2 reactions)
- pyrimidine deoxyribonucleosides degradation (5 reactions)
- pyrimidine deoxyribonucleotides dephosphorylation (3 reactions)
- pyrimidine ribonucleosides degradation (2 reactions)
- pyrimidine ribonucleosides salvage II (4 reactions)
- pyrimidine ribonucleosides salvage III (4 reactions)
- pyruvate decarboxylation to acetyl CoA (3 reactions)
- pyruvate fermentation to acetate and alanine (4 reactions)
- pyruvate fermentation to acetate and lactate I (4 reactions)
- pyruvate fermentation to acetate and lactate II (5 reactions)
- pyruvate fermentation to acetate I (4 reactions)
- pyruvate fermentation to acetate II (3 reactions)
- pyruvate fermentation to acetate III (3 reactions)
- pyruvate fermentation to acetate IV (3 reactions)
- pyruvate fermentation to acetate V (3 reactions)
- pyruvate fermentation to acetate VI (4 reactions)
- pyruvate fermentation to acetate VII (4 reactions)
- pyruvate fermentation to acetate VIII (2 reactions)
- pyruvate fermentation to acetone (8 reactions)
- pyruvate fermentation to butanoate (9 reactions)
- pyruvate fermentation to ethanol I (3 reactions)
- pyruvate fermentation to ethanol II (2 reactions)
- pyruvate fermentation to ethanol III (4 reactions)
- pyruvate fermentation to lactate (1 reactions)
- pyruvate fermentation to propanoate I (8 reactions)
- pyruvate fermentation to propanoate II (acrylate pathway) (5 reactions)
- quercetin glucoside degradation (Allium) (2 reactions)
- quinate degradation I (11 reactions)
- quinate degradation II (4 reactions)
- reductive acetyl coenzyme A pathway I (homoacetogenic bacteria) (17 reactions)
- reductive acetyl coenzyme A pathway II (autotrophic methanogens) (12 reactions)
- reductive monocarboxylic acid cycle (3 reactions)
- reductive TCA cycle I (14 reactions)
- reductive TCA cycle II (13 reactions)
- resorcinol degradation (5 reactions)
- resveratrol degradation (1 reactions)
- rhamnogalacturonan type I degradation I (1 reactions)
- rhamnogalacturonan type I degradation II (bacteria) (4 reactions)
- ribitol degradation (2 reactions)
- ribose phosphorylation (4 reactions)
- rubber degradation I (1 reactions)
- rubber degradation II (1 reactions)
- Rubisco shunt (12 reactions)
- rutin degradation (3 reactions)
- rutin degradation (plants) (3 reactions)
- S-adenosyl-L-methionine biosynthesis (1 reactions)
- S-methyl-5'-thioadenosine degradation I (2 reactions)
- S-methyl-5'-thioadenosine degradation II (1 reactions)
- S-methyl-5'-thioadenosine degradation III (2 reactions)
- S-methyl-5'-thioadenosine degradation IV (1 reactions)
- S-methyl-5-thio-α-D-ribose 1-phosphate degradation I (6 reactions)
- S-methyl-5-thio-α-D-ribose 1-phosphate degradation II (4 reactions)
- salicylate degradation I (1 reactions)
- salicylate degradation II (2 reactions)
- salicylate degradation III (1 reactions)
- salicylate degradation IV (5 reactions)
- selenate reduction (6 reactions)
- seleno-amino acid biosynthesis (plants) (3 reactions)
- seleno-amino acid detoxification and volatilization I (2 reactions)
- seleno-amino acid detoxification and volatilization II (6 reactions)
- seleno-amino acid detoxification and volatilization III (1 reactions)
- serotonin degradation (7 reactions)
- shikimate degradation I (10 reactions)
- shikimate degradation II (3 reactions)
- sitosterol degradation to androstenedione (18 reactions)
- sophorosyloxydocosanoate deacetylation (2 reactions)
- spermine and spermidine degradation I (7 reactions)
- spermine and spermidine degradation II (5 reactions)
- spermine and spermidine degradation III (2 reactions)
- sphingolipid recycling and degradation (yeast) (13 reactions)
- sphingosine and sphingosine-1-phosphate metabolism (10 reactions)
- stachyose degradation (13 reactions)
- starch degradation I (2 reactions)
- starch degradation II (10 reactions)
- starch degradation III (5 reactions)
- starch degradation IV (4 reactions)
- starch degradation V (7 reactions)
- styrene degradation (4 reactions)
- succinate fermentation to butanoate (8 reactions)
- sucrose degradation I (sucrose phosphotransferase) (4 reactions)
- sucrose degradation II (sucrose synthase) (10 reactions)
- sucrose degradation III (sucrose invertase) (8 reactions)
- sucrose degradation IV (sucrose phosphorylase) (7 reactions)
- sucrose degradation V (sucrose α-glucosidase) (6 reactions)
- sucrose degradation VII (sucrose 3-dehydrogenase) (6 reactions)
- sulfate activation for sulfonation (3 reactions)
- sulfide oxidation I (sulfide-quinone reductase) (1 reactions)
- sulfide oxidation II (sulfide dehydrogenase) (1 reactions)
- sulfide oxidation III (persulfide dioxygenase) (4 reactions)
- sulfide oxidation IV (metazoa) (6 reactions)
- sulfite oxidation I (1 reactions)
- sulfite oxidation II (2 reactions)
- sulfite oxidation III (2 reactions)
- sulfite oxidation IV (1 reactions)
- sulfite oxidation V (SoeABC) (1 reactions)
- sulfoacetaldehyde degradation I (2 reactions)
- sulfoacetaldehyde degradation II (1 reactions)
- sulfoacetaldehyde degradation III (2 reactions)
- sulfoacetate degradation (2 reactions)
- sulfolactate degradation I (3 reactions)
- sulfolactate degradation II (4 reactions)
- sulfolactate degradation III (3 reactions)
- sulfoquinovose degradation I (4 reactions)
- sulfoquinovose degradation II (5 reactions)
- sulfur disproportionation I (anaerobic) (2 reactions)
- sulfur oxidation I (aerobic) (3 reactions)
- sulfur oxidation II (Fe+3-dependent) (2 reactions)
- sulfur oxidation IV (intracellular sulfur) (9 reactions)
- sulfur reduction I (1 reactions)
- sulfur reduction II (via polysulfide) (3 reactions)
- sulfur reduction III (1 reactions)
- sulfur volatiles biosynthesis (2 reactions)
- superpathway of β-D-glucuronosides degradation (8 reactions)
- superpathway of 4-aminobutanoate degradation (3 reactions)
- superpathway of acetate utilization and formation (3 reactions)
- superpathway of acetyl-CoA biosynthesis (4 reactions)
- superpathway of acrylonitrile degradation (3 reactions)
- superpathway of aerobic toluene degradation (41 reactions)
- superpathway of allantoin degradation in plants (7 reactions)
- superpathway of allantoin degradation in yeast (5 reactions)
- superpathway of ammonia assimilation (plants) (3 reactions)
- superpathway of anaerobic sucrose degradation (25 reactions)
- superpathway of aromatic compound degradation via 2-hydroxypentadienoate (72 reactions)
- superpathway of aromatic compound degradation via 3-oxoadipate (60 reactions)
- superpathway of atrazine degradation (7 reactions)
- superpathway of C1 compounds oxidation to CO2 (19 reactions)
- superpathway of cholesterol degradation I (cholesterol oxidase) (47 reactions)
- superpathway of cholesterol degradation II (cholesterol dehydrogenase) (52 reactions)
- superpathway of Clostridium acetobutylicum acidogenic fermentation (11 reactions)
- superpathway of D-glucarate and D-galactarate degradation (8 reactions)
- superpathway of dimethylsulfone degradation (4 reactions)
- superpathway of dimethylsulfoniopropanoate degradation (7 reactions)
- superpathway of fermentation (Chlamydomonas reinhardtii) (11 reactions)
- superpathway of fucose and rhamnose degradation (14 reactions)
- superpathway of glucose and xylose degradation (23 reactions)
- superpathway of glycerol degradation to 1,3-propanediol (4 reactions)
- superpathway of glycol metabolism and degradation (7 reactions)
- superpathway of glycolysis and the Entner-Doudoroff pathway (20 reactions)
- superpathway of guanosine nucleotides degradation (plants) (10 reactions)
- superpathway of hexitol degradation (bacteria) (21 reactions)
- superpathway of hexuronide and hexuronate degradation (11 reactions)
- superpathway of L-arginine and L-ornithine degradation (16 reactions)
- superpathway of L-arginine, putrescine, and 4-aminobutanoate degradation (14 reactions)
- superpathway of L-cysteine biosynthesis (mammalian) (7 reactions)
- superpathway of L-lysine degradation (45 reactions)
- superpathway of L-methionine salvage and degradation (20 reactions)
- superpathway of L-serine and glycine biosynthesis I (5 reactions)
- superpathway of L-threonine metabolism (18 reactions)
- superpathway of melatonin degradation (14 reactions)
- superpathway of methylglyoxal degradation (16 reactions)
- superpathway of microbial D-galacturonate and D-glucuronate degradation (38 reactions)
- superpathway of N-acetylglucosamine, N-acetylmannosamine and N-acetylneuraminate degradation (7 reactions)
- superpathway of N-acetylneuraminate degradation (24 reactions)
- superpathway of nicotinate degradation (20 reactions)
- superpathway of ornithine degradation (11 reactions)
- superpathway of pentose and pentitol degradation (59 reactions)
- superpathway of phenylethylamine degradation (14 reactions)
- superpathway of purine deoxyribonucleosides degradation (10 reactions)
- superpathway of purines degradation in plants (26 reactions)
- superpathway of pyrimidine deoxyribonucleosides degradation (8 reactions)
- superpathway of pyrimidine ribonucleosides degradation (5 reactions)
- superpathway of salicylate degradation (9 reactions)
- superpathway of seleno-compound metabolism (17 reactions)
- superpathway of sulfate assimilation and cysteine biosynthesis (10 reactions)
- superpathway of sulfide oxidation (Acidithiobacillus ferrooxidans) (10 reactions)
- superpathway of sulfide oxidation (phototrophic sulfur bacteria) (13 reactions)
- superpathway of sulfide oxidation (Starkeya novella) (5 reactions)
- superpathway of sulfolactate degradation (6 reactions)
- superpathway of sulfur metabolism (Desulfocapsa sulfoexigens) (6 reactions)
- superpathway of sulfur oxidation (Acidianus ambivalens) (15 reactions)
- superpathway of taurine degradation (6 reactions)
- superpathway of testosterone and androsterone degradation (35 reactions)
- superpathway of tetrathionate reduction (Salmonella typhimurium) (5 reactions)
- superpathway of the 3-hydroxypropanoate cycle (21 reactions)
- superpathway of thiosulfate metabolism (Desulfovibrio sulfodismutans) (5 reactions)
- superpathway of trimethylamine degradation (7 reactions)
- superpathway of vanillin and vanillate degradation (11 reactions)
- syringate degradation (14 reactions)
- taurine degradation I (1 reactions)
- taurine degradation II (1 reactions)
- taurine degradation III (1 reactions)
- taurine degradation IV (1 reactions)
- taxiphyllin bioactivation (1 reactions)
- tea aroma glycosidic precursor bioactivation (7 reactions)
- terephthalate degradation (2 reactions)
- testosterone and androsterone degradation to androstendione (8 reactions)
- tetrachloroethene degradation (4 reactions)
- tetracycline resistance (3 reactions)
- tetramethylpyrazine degradation (5 reactions)
- tetrathionate oxidation (1 reactions)
- tetrathionate reduction I (to thiosulfate) (2 reactions)
- tetrathionate reductiuon II (to trithionate) (1 reactions)
- theophylline degradation (13 reactions)
- thiocyanate degradation I (1 reactions)
- thiocyanate degradation II (2 reactions)
- thiosulfate disproportionation I (thiol-dependent) (1 reactions)
- thiosulfate disproportionation II (cytochrome) (2 reactions)
- thiosulfate disproportionation III (quinone) (1 reactions)
- thiosulfate oxidation I (to tetrathionate) (1 reactions)
- thiosulfate oxidation II (via tetrathionate) (12 reactions)
- thiosulfate oxidation III (multienzyme complex) (7 reactions)
- thiosulfate oxidation IV (multienzyme complex) (6 reactions)
- thymine degradation (3 reactions)
- thyroid hormone metabolism I (via deiodination) (12 reactions)
- thyroid hormone metabolism II (via conjugation and/or degradation) (15 reactions)
- thyronamine and iodothyronamine metabolism (12 reactions)
- toluene degradation I (aerobic) (via o-cresol) (10 reactions)
- toluene degradation II (aerobic) (via 4-methylcatechol) (10 reactions)
- toluene degradation III (aerobic) (via p-cresol) (12 reactions)
- toluene degradation IV (aerobic) (via catechol) (19 reactions)
- toluene degradation to 2-hydroxypentadienoate (via 4-methylcatechol) (6 reactions)
- toluene degradation to 2-hydroxypentadienoate (via toluene-cis-diol) (6 reactions)
- toluene degradation to 2-hydroxypentadienoate I (via o-cresol) (6 reactions)
- toluene degradation to 4-methylphenol (2 reactions)
- toluene degradation to benzoate (4 reactions)
- toluene degradation to benzoyl-CoA (anaerobic) (8 reactions)
- toluene degradation V (aerobic) (via toluene-cis-diol) (10 reactions)
- toluene degradation VI (anaerobic) (22 reactions)
- trans-3-hydroxy-L-proline degradation (1 reactions)
- trans-4-hydroxy-L-proline degradation I (5 reactions)
- trans-4-hydroxy-L-proline degradation II (5 reactions)
- trans-caffeate degradation (aerobic) (4 reactions)
- trehalose degradation I (low osmolarity) (4 reactions)
- trehalose degradation II (cytosolic) (3 reactions)
- trehalose degradation III (2 reactions)
- trehalose degradation IV (5 reactions)
- trehalose degradation V (6 reactions)
- trehalose degradation VI (periplasmic) (3 reactions)
- triacylglycerol degradation (8 reactions)
- trichloroethene degradation (13 reactions)
- triethylamine degradation (6 reactions)
- trimethylamine degradation (4 reactions)
- two-component alkanesulfonate monooxygenase (2 reactions)
- UDP-α-D-galactose biosynthesis (3 reactions)
- UDP-α-D-glucose biosynthesis I (4 reactions)
- UDP-α-D-glucuronate biosynthesis (from myo-inositol) (7 reactions)
- ulvan degradation (2 reactions)
- unsaturated, even numbered fatty acid β-oxidation (12 reactions)
- uracil degradation I (reductive) (3 reactions)
- uracil degradation II (oxidative) (3 reactions)
- uracil degradation III (6 reactions)
- urate conversion to allantoin I (5 reactions)
- urate conversion to allantoin II (5 reactions)
- urate conversion to allantoin III (4 reactions)
- urea cycle (5 reactions)
- urea degradation I (2 reactions)
- urea degradation II (1 reactions)
- ureide biosynthesis (9 reactions)
- UTP and CTP dephosphorylation I (5 reactions)
- UTP and CTP dephosphorylation II (3 reactions)
- vanillin and vanillate degradation I (3 reactions)
- vanillin and vanillate degradation II (2 reactions)
- vicianin bioactivation (2 reactions)
- vitamin B6 degradation (15 reactions)
- vitamin K degradation (11 reactions)
- VTC2 cycle (2 reactions)
- xylitol degradation (2 reactions)
- xyloglucan degradation I (endoglucanase) (1 reactions)
- xyloglucan degradation II (exoglucanase) (14 reactions)
- xyloglucan degradation III (cellobiohydrolase) (1 reactions)